Bannerman2020 - Integrated model of the human airway epithelial cell and the SARS-CoV-2 virus (BioModels MODEL2007210001)

We have developed a new model of the human airway epithelial cell by deriving the cell-specific metabolic reactions identified from (i) a draft automated model by Wang et al. 2017 (ii) gene expression datasets of the human airway epithelial cell (Deprez et al., 2020; Braga et al., 2020). (iii) We obtained additional reactions, gene-to-reaction associations and pathways (that were not in the automated model) from HumanCyc (Trupp et al., 2010) and (iv) performed stochastic and dynamic simulations on the model generated including manual curations from primary literature and Recon3D (Brunk et al., 2018). (v) We added the viral biomass maintenance function into the model, previously developed for the macrophage cell (Renz et al. 2020) to develop the new integrated model of the human airway epithelial cell and the SARS-CoV-2 virus, (iBBEC4660).
Publication: Structural and dynamical analysis of integrated human/SARS-CoV-2 metabolic models present novel treatment strategies against COVID-19 | Bridget Bannerman, Jorge Julvez, Alexandru Oarga, Pablo Moreno, Tom Blundell, Andres Floto | Nature Preprint , 1/ 2021 , DOI: 10.21203/rs.3.rs-46892/v2 | Multidisciplinary Researcher, University of Cambridge and MRC Laboratory of Molecular Biology | The coronavirus disease 2019 (COVID-19) pandemic caused by the new coronavirus (SARS-CoV-2) is currently responsible for over 500 thousand deaths in 216 countries across the world and is affecting over 10 million people. The absence of FDA approved drugs against the new SARS-CoV-2 virus has highlighted an urgent need to design new drugs. We developed an integrated model of the human cell and the SARS-CoV-2 virus to provide insight into the pathogenetic mechanism of the virus and to support current therapeutic strategies. We show the biochemical reactions required for the growth and general maintenance of the human cell, first of all, in its healthy state. We then demonstrate how the entry of the SARS-CoV-2 virus into the human cell causes biochemical and structural changes, leading to a change of cell functions or cell death. We have completed a comparative analysis of our model and other previously generated cell type models and highlight 48 pathways and over 800 reactions hijacked by the virus for its replication and survival. We designed a new tool which predicts 15 unique reactions as drug targets from our models (the integrated human macrophage, human airway epithelial cells and the SARS-CoV-2 virus) and provide a platform for future studies on viral entry inhibition and drug optimisation strategies.

Format: SBML (L3V1)